Organism: Pectobacterium carotovorum subsp. carotovorum (Erwinia carotovora subsp. carotovora)

Sub-pathway: 2-dehydro-3-deoxy-D-gluconate from pectin
Step 2 of 5: Pectate lyase 3, gene pel3, UniProt P0C1C3, EC 4.2.2.2
  Eliminative cleavage of (1->4)-alpha-D-galacturonan to give oligosaccharides with 4-deoxy-alpha-D-galact-4-enuronosyl groups at their non-reducing ends.
  Cofactors: Ca(2+)
  Location: Secreted
  Function: Involved in maceration and soft-rotting of plant tissue.
Step 2 of 5: Periplasmic pectate lyase, gene pelB, UniProt P14005, EC 4.2.2.2
  Eliminative cleavage of (1->4)-alpha-D-galacturonan to give oligosaccharides with 4-deoxy-alpha-D-galact-4-enuronosyl groups at their non-reducing ends.
  Location: Periplasm
Step 4 of 5: 4-deoxy-L-threo-5-hexosulose-uronate ketol-isomerase, gene kduI, UniProt Q9XB53, EC 5.3.1.17
  5-dehydro-4-deoxy-D-glucuronate = 3-deoxy-D-glycero-2,5-hexodiulosonate [RHEA:23896]
  Cofactors: Zn(2+)
  Evidence for the pathway: by sequence model

Pathway: pectin degradation (glycan metabolism) in Pectobacterium carotovorum subsp. carotovorum (Erwinia carotovora subsp. carotovora).
